CNTRL: pathway-derived functional interactions
Reactome functional interaction network. Organism: Homo sapiens.

CNTRL acts on [catalysis] RAB8A.
CNTRL is acted on by [activation] SEPTIN2.
CNTRL is acted on by [catalysis, same complex, shared input] PLK1.
CNTRL is functionally linked, without direction, to [same complex, shared input] AHI1, AJUBA, B9D1, B9D2, BORA, C2CD3, CC2D2A, CEP164, CEP83, CEP89, FBF1, HMMR, MARK4, MKS1, MZT1, MZT2A, MZT2B, NEDD1, NME7, NPHP1, NPHP4, NUMA1, PIK3CA, PIK3R1, PLCG1, RAB11A, RAB3IP, RPGRIP1L, SCLT1, TCTN1, TCTN2, TCTN3, TMEM216, TMEM67, TPX2, TTBK2, TUBG1, TUBG2, TUBGCP2, TUBGCP3, TUBGCP4, TUBGCP5, TUBGCP6.
CNTRL is functionally linked, without direction, to [same complex] ACTR1A, AKAP9, ALMS1, AURKA, CCP110, CDK1, CDK5RAP2, CEP131, CEP135, CEP152, CEP162, CEP192, CEP250, CEP290, CEP41, CEP43, CEP57, CEP63, CEP70, CEP72, CEP76, CEP78, CEP97, CETN2, CKAP5, CLASP1, CPAP, CSNK1D, CSNK1E, DCTN1, DCTN2, DCTN3, DYNC1H1, DYNC1I2, DYNLL1, HAUS1, HAUS2, HAUS3, HAUS4, HAUS5, HAUS6, HAUS7, HAUS8, HSP90AA1, IQCB1, KIF24, MAPRE1, NDE1, NEK2, NINL, ODF2, OFD1, PAFAH1B1, PCM1, PCNT, PLK4, PPP2R1A, PRKACA, PRKAR2B, SDCCAG8, SFI1, SSNA1, TUBA1A, TUBA4A, TUBB, TUBB4A, TUBB4B, YWHAE, YWHAG.